Relations of Homo sapiens SLC12A6 in PathBank, through Pathway Commons
These relations were computed from reaction records, so a cited paper may support only one of the underlying steps.

SLC12A6 catalyses a step that precedes the step catalysed by ATP1B4 [PMID 8663127, 8833915, 9159180, 10187864, 10347194, 10456317 and 4 more].